Pilsicainide hydrochloride hydrate (JP18)
KEGG drug D01554
Also called: Pilsicainide hydrochloride; SUN 1165 (TN); Sunrythm (TN)

[Properties]
  Formula: (C17H24N2O. HCl)2. H2O
  Exact mass: 634.3416
  Mol weight: 635.7077

[Efficacy]
  Antiarrhythmic, Sodium channel blocker

[Targets]
  SCN1A
  SCN2A
  SCN3A
  SCN4A
  SCN5A
  SCN8A
  SCN9A
  SCN10A
  SCN11A

[Interactions]
  Transporter inhibition: SLC22A2
  Drug interaction

[Class]
  Cardiovascular agent
  DG01653  Antiarrhythmics
  DG01652  Class I antiarrhythmic agent
  DG01650  Class Ic antiarrhythmic agent

[Classification]
  Therapeutic category of drugs in Japan > 2  Agents affecting individual organs > 21  Cardiovascular agents > 212  Antiarrhythmic agents > 2129  Others
  Drug groups > Cardiovascular agent > DG01653  Antiarrhythmics > DG01652  Class I antiarrhythmic agent > DG01650  Class Ic antiarrhythmic agent > DG01257  Pilsicainide
  Drug classes > Cardiovascular agent > DG01653  Antiarrhythmics
  Target-based classification of drugs > Ion channels > Voltage-gated ion channels > Sodium channels > SCN1A
  Target-based classification of drugs > Ion channels > Voltage-gated ion channels > Sodium channels > SCN2A
  Target-based classification of drugs > Ion channels > Voltage-gated ion channels > Sodium channels > SCN3A
  Target-based classification of drugs > Ion channels > Voltage-gated ion channels > Sodium channels > SCN4A
  Target-based classification of drugs > Ion channels > Voltage-gated ion channels > Sodium channels > SCN5A
  Target-based classification of drugs > Ion channels > Voltage-gated ion channels > Sodium channels > SCN8A
  Target-based classification of drugs > Ion channels > Voltage-gated ion channels > Sodium channels > SCN9A
  Target-based classification of drugs > Ion channels > Voltage-gated ion channels > Sodium channels > SCN10A
  Target-based classification of drugs > Ion channels > Voltage-gated ion channels > Sodium channels > SCN11A
  Drugs listed in the Japanese Pharmacopoeia > Chemicals

[Comment]
  Class I antiarrhythmic agent (Ic)
  Therapeutic category: 2129
  Chemical structure group: DG01257
  Product (DG01257): D01554<JP>

[Cross-references]
  PubChem: 7848617
  ChEBI: 32001
  LigandBox: D01554
